Organism: Streptococcus pneumoniae serotype 19F (strain G54)

Sub-pathway: CoA from (R)-pantothenate
Step 1 of 5: Pantothenate kinase, gene coaA (SPG_0759), UniProt B5E3L1, EC 2.7.1.33
  (R)-pantothenate + ATP = (R)-4'-phosphopantothenate + ADP + H(+) [RHEA:16373]
  Location: Cytoplasm
  Evidence for the pathway: by sequence model
Step 4 of 5: Phosphopantetheine adenylyltransferase, gene coaD (SPG_1870), UniProt B5E2G0, EC 2.7.7.3
  (R)-4'-phosphopantetheine + ATP + H(+) = 3'-dephospho-CoA + diphosphate [RHEA:19801]
  Cofactors: Mg(2+)
  Location: Cytoplasm
  Evidence for the pathway: by sequence model

Pathway: coenzyme A biosynthesis (cofactor biosynthesis) in Streptococcus pneumoniae serotype 19F (strain G54).
